Organism: Homo sapiens
Category: Drug Action

Compounds and other labels in the diagram:
Pentoxifylline

Pathway: Pentoxifylline Drug Metabolism Action Pathway (SMP0143245, PW144913)